RHEA:84451: 3-oxo-(7Z,10Z)-hexadecadienoyl-CoA + CoA = (5Z,8Z)-tetradecadienoyl-CoA + acetyl-CoA

Participants:
- 3-oxo-(7Z,10Z)-hexadecadienoyl-CoA [3-oxo-(7Z,10Z)-hexadecadienoyl-CoA(4−)]: CHEBI:233788; formula C37H56N7O18P3S, charge -4; SMILES CCCCC/C=C\C/C=C\CCCC(=O)CC(=O)SCCNC(=O)CCNC(=O)[C@H](O)C(C)(C)COP(=O)([O-])OP(=O)([O-])OC[C@H]1O[C@@H](n2cnc3c(N)ncnc32)[C@H](O)[C@@H]1OP(=O)([O-])[O-]
- CoA [coenzyme A(4−)]: CHEBI:57287; formula C21H32N7O16P3S, charge -4; SMILES CC(C)(COP(=O)([O-])OP(=O)([O-])OC[C@H]1O[C@@H](n2cnc3c(N)ncnc32)[C@H](O)[C@@H]1OP(=O)([O-])[O-])[C@@H](O)C(=O)NCCC(=O)NCCS
- (5Z,8Z)-tetradecadienoyl-CoA [(5Z,8Z)-tetradecadienoyl-CoA(4−)]: CHEBI:233789; formula C35H54N7O17P3S, charge -4; SMILES CCCCC/C=C\C/C=C\CCCC(=O)SCCNC(=O)CCNC(=O)[C@H](O)C(C)(C)COP(=O)([O-])OP(=O)([O-])OC[C@H]1O[C@@H](n2cnc3c(N)ncnc32)[C@H](O)[C@@H]1OP(=O)([O-])[O-]
- acetyl-CoA [acetyl-CoA(4−)]: CHEBI:57288; formula C23H34N7O17P3S, charge -4; SMILES CC(=O)SCCNC(=O)CCNC(=O)[C@H](O)C(C)(C)COP(=O)([O-])OP(=O)([O-])OC[C@H]1O[C@@H](n2cnc3c(N)ncnc32)[C@H](O)[C@@H]1OP(=O)([O-])[O-]
Reaction SMILES (left to right): CCCCC/C=C\C/C=C\CCCC(=O)CC(=O)SCCNC(=O)CCNC(=O)[C@H](O)C(C)(C)COP(=O)([O-])OP(=O)([O-])OC[C@H]1O[C@@H](N2C=NC3=C2N=CN=C3N)[C@H](O)[C@@H]1OP(=O)([O-])[O-].CC(C)(COP(=O)([O-])OP(=O)([O-])OC[C@H]1O[C@@H](N2C=NC3=C2N=CN=C3N)[C@H](O)[C@@H]1OP(=O)([O-])[O-])[C@@H](O)C(=O)NCCC(=O)NCCS>>CCCCC/C=C\C/C=C\CCCC(=O)SCCNC(=O)CCNC(=O)[C@H](O)C(C)(C)COP(=O)([O-])OP(=O)([O-])OC[C@H]1O[C@@H](N2C=NC3=C2N=CN=C3N)[C@H](O)[C@@H]1OP(=O)([O-])[O-].CC(=O)SCCNC(=O)CCNC(=O)[C@H](O)C(C)(C)COP(=O)([O-])OP(=O)([O-])OC[C@H]1O[C@@H](N2C=NC3=C2N=CN=C3N)[C@H](O)[C@@H]1OP(=O)([O-])[O-]
Status: preliminary, chemically balanced.
Gene Ontology function: GO:0003988 acetyl-CoA C-acyltransferase activity
Comment: Inferred from experimental evidence in parent RHEA:78899.
Specific form of: a long-chain fatty acyl-CoA + acetyl-CoA = a long-chain 3-oxo-fatty acyl-CoA + CoA (RHEA:78899)

Enzymes curated in Swiss-Prot (11 proteins, 6 organisms):
- Bos taurus (Bovine): HADHB, Trifunctional enzyme subunit beta, mitochondrial (O46629; physiological direction left-to-right; by similarity)
- Homo sapiens (Human): ACAA1, 3-ketoacyl-CoA thiolase, peroxisomal (P09110; physiological direction left-to-right; curator inference; PMID:2882519); HADHB, Trifunctional enzyme subunit beta, mitochondrial (P55084; physiological direction left-to-right; curator inference; PMID:1550553, PMID:38372965)
- Macaca fascicularis (Crab-eating macaque) (Cynomolgus monkey): HADHB, Trifunctional enzyme subunit beta, mitochondrial (Q8HXX4; physiological direction left-to-right; by similarity)
- Mus musculus (Mouse): Acaa1b, 3-ketoacyl-CoA thiolase B, peroxisomal (Q8VCH0; physiological direction left-to-right; by similarity); Acaa1a, 3-ketoacyl-CoA thiolase A, peroxisomal (Q921H8; physiological direction left-to-right; by similarity); Hadhb, Trifunctional enzyme subunit beta, mitochondrial (Q99JY0; physiological direction left-to-right; by similarity)
- Pan troglodytes (Chimpanzee): HADHB, Trifunctional enzyme subunit beta, mitochondrial (Q5R1W7; physiological direction left-to-right; by similarity)
- Rattus norvegicus (Rat): Acaa1b, 3-ketoacyl-CoA thiolase B, peroxisomal (P07871; physiological direction left-to-right; by similarity); Acaa1a, 3-ketoacyl-CoA thiolase A, peroxisomal (P21775; physiological direction left-to-right; by similarity); Hadhb, Trifunctional enzyme subunit beta, mitochondrial (Q60587; physiological direction left-to-right; by similarity)

Literature: PMID:26474213, PMID:35951481
